A drug

Properties:
Formula: C13H16N2
Exact mass: 200.1313
Mol weight: 200.28

Efficacy:
Sedative-hypnotic, Tranquilizer, alpha2-Adrenergic receptor agonist

Targets:
ADRA2

Pathways of the targets:
Neuroactive ligand-receptor interaction (hsa04080)

Metabolism:
Enzyme: CYP2A6; CYP1A2, CYP2E1, CYP2D6, CYP2C19

Class:
Cardiovascular agent
DG01456  Adrenergic receptor agonist
DG01450  alpha-Adrenergic receptor agonist
DG01449  alpha2-Adrenergic receptor agonist
Metabolizing enzyme substrate
DG01892  CYP1A2 substrate
DG01638  CYP2A6 substrate
DG01639  CYP2C19 substrate
DG01644  CYP2D6 substrate
DG02855  CYP2E1 substrate

This drug is Dexmedetomidine (USAN/INN).
KEGG drug D00514
Also called: Dexdor (TN); Precedex (TN)

Classification:
Anatomical Therapeutic Chemical (ATC) classification > N NERVOUS SYSTEM > N05 PSYCHOLEPTICS > N05C HYPNOTICS AND SEDATIVES > N05CM Other hypnotics and sedatives > N05CM18 Dexmedetomidine
Drug groups > Cardiovascular agent > DG01456  Adrenergic receptor agonist > DG01450  alpha-Adrenergic receptor agonist > DG01449  alpha2-Adrenergic receptor agonist > DG00926  Dexmedetomidine
Drug groups > Metabolizing enzyme substrate > DG01892  CYP1A2 substrate > DG00926  Dexmedetomidine
Drug groups > Metabolizing enzyme substrate > DG01638  CYP2A6 substrate > DG00926  Dexmedetomidine
Drug groups > Metabolizing enzyme substrate > DG01639  CYP2C19 substrate > DG00926  Dexmedetomidine
Drug groups > Metabolizing enzyme substrate > DG01644  CYP2D6 substrate > DG00926  Dexmedetomidine
Drug groups > Metabolizing enzyme substrate > DG02855  CYP2E1 substrate > DG00926  Dexmedetomidine
Target-based classification of drugs > G Protein-coupled receptors > Rhodopsin family > Adrenaline > ADRA2
New drug approvals in Europe [br08329.html] > European public assessment reports (EPAR) authorised medicine
Drug metabolizing enzymes and transporters [br08309.html] > Drug metabolizing enzymes

Comment:
Same as: C07450
ATC code: N05CM18
Chemical structure group: DG00926
Product (DG00926): D01205<JP/US>

Cross-references:
CAS: 113775-47-6
PubChem: 7847580
ChEBI: 4466
PDB-CCD: CZX[PDBj]
LigandBox: D00514
J-GLOBAL: J263.999H
